Model suggesting the relationships between Th17, Th1* and cTh1 populations and their potential roles in post-vaccination immunity, LTBI and active TB
Cell Differentiation Degree as a Factor Determining the Role for Different T-Helper Populations in Tuberculosis Protection. Irina Lyadova, et al. Front Immunol. 2019;10:972. PMC6517507, Figure 1

Model suggesting the relationships between Th17, Th1* and cTh1 populations and their potential roles in post-vaccination immunity, LTBI and active TB. (A) Current concepts of cTh1, Th17, and Th1* differentiation. cTh1 differentiate from naïve lymphocytes in the presence of IL-12 (, ). Th17 differentiate from naïve lymphocytes in the presence of cytokine mixture. In general, the differentiation of mouse Th17 cells depends on IL-6/TGF-β; the generation of human Th17 is driven by IL-23/IL-1β/IL-6. The involvement of TGF-β in the generation of human Th17 has been suggested by some authors, especially at low cytokine doses (, , ). When exposed to IL-12, IL-1β, or/and TNF-α, Th17 convert into IFN-γ producing Th17.1 and Th1* lymphocytes (, –). Alternatively, Th1* may derive directly from naïve lymphocytes under the action of cytokines that have not yet been identified (). The concept considers Th1* and cTh1 as independent lineages of CD4+ T-cell differentiation. (B) Suggested pathway of cTh1, Th17, and Th1* differentiation. Naive cells progressively differentiate into Th17, Th1* and cTh1/cTh1-like lymphocytes. The depth of the differentiation depends on the strength of antigenic stimulation and cytokine milieu and is different in response to vaccination, LTBI and active TB. (C) Suggested pathway of cTh1, Th17, and Th1* differentiation and the predominance of different Th populations following vaccination, during LTBI and active TB. In response to vaccination, different populations of Th cells generate. Of them, Th17 have higher survival capacity and persist longer. Following Mtb infection, Th17 are exposed to antigen, IL-12 and pro-inflammatory cytokines and differentiate into IFN-γ producing Th1* CXCR3+CCR6+ cells. The cells persist during LTBI and maintain protection against TB disease. cTh1 are generated in response to vaccination, LTBI and TB disease, but do not persist for a long time. During active TB, their magnitude increases due to their permanent generation from naïve lymphocytes and/or Th1*. The size of the circles indicates the relative prevalence and protective roles of the corresponding subsets in the indicated conditions. For each condition, prevalent pathways of T-cell differentiation are indicated in solid arrows, otherwise dashed arrows are used.

Automatic matches of the figure's words to Homo sapiens gene names (unchecked): CXCR3, CCR6, MICE, IL1B, IL16
